Grin2b (MGI:MGI:95821)
GO-CAM causal activity model. Organism: Mus musculus.

Annotated activities:
- Grin2b has NMDA glutamate receptor activity [genetic interaction: PMID 1377365]
- Grin2b has calcium channel activity [mutant phenotype: PMID 12816890]
- Grin2b acts causally upstream of or within sensory organ development [mutant phenotype: PMID 8789948]
- Grin2b acts causally upstream of or within memory [mutant phenotype: PMID 16157280]
- Grin2b acts causally upstream of or within calcium ion transport [mutant phenotype: PMID 12816890]
- Grin2b acts causally upstream of or within regulation of postsynaptic membrane potential [mutant phenotype: PMID 16157280]
- Grin2b acts causally upstream of or within behavioral fear response [mutant phenotype: PMID 16710293]
- Grin2b acts causally upstream of or within excitatory postsynaptic potential [genetic interaction: PMID 14645471]
- Grin2b acts causally upstream of or within detection of mechanical stimulus involved in sensory perception of pain [mutant phenotype: PMID 16190898]
- Grin2b acts causally upstream of or within response to ethanol [mutant phenotype: PMID 11530236]
- Grin2b acts causally upstream of or within suckling behavior [mutant phenotype: PMID 8789948]
- Grin2b acts causally upstream of or within excitatory postsynaptic potential (occurs in hippocampus CA3; occurs in pyramidal neuron) [mutant phenotype: PMID 9147327]
- Grin2b acts causally upstream of or within startle response [mutant phenotype: PMID 11488959]
- Grin2b acts causally upstream of or within regulation of cAMP/PKA signal transduction [mutant phenotype: PMID 24336715]
- Grin2b acts causally upstream of or within regulation of synaptic plasticity [mutant phenotype: PMID 11719203]
- Grin2b acts causally upstream of or within learning [direct assay: PMID 10485705]
- Grin2b acts causally upstream of or within monoatomic cation transport [genetic interaction: PMID 7531804]
- Grin2b acts causally upstream of or within fear response [mutant phenotype: PMID 16157280]
- Grin2b acts causally upstream of or within embryo development [mutant phenotype: PMID 9458051]
- Grin2b acts causally upstream of or within behavioral response to pain [mutant phenotype: PMID 11711849]
- Grin2b acts causally upstream of or within chemical synaptic transmission [mutant phenotype: PMID 8789948]
- Grin2b acts causally upstream of or within long-term synaptic potentiation [mutant phenotype: PMID 16901514]
- Grin2b acts causally upstream of or within in utero embryonic development [mutant phenotype: PMID 9147327]
- Grin2b has monoatomic cation channel activity [genetic interaction: PMID 7531804]
- Grin2b has protein binding; input Shc3 [physical interaction: PMID 15716419]
- Grin2b has protein binding; input Grin1 [physical interaction: PMID 9003035]
- Grin2b has protein binding; input Cdk5 [physical interaction: PMID 17529984]
- Grin2b has protein binding; input Capn1 [physical interaction: PMID 17529984]
- Grin2b has protein binding; input PR:000045531; occurs in brain [physical interaction: PMID 21880917]
- Grin2b has protein binding; input Myl7 [physical interaction: PMID 15663482]
- Grin2b has protein binding; input Ptpn4; occurs in hippocampus [physical interaction: PMID 33158444]
- Grin2b has protein binding; input Cdk5r1 [physical interaction: PMID 17529984]
- Grin2b has protein binding; input Dlg4 [physical interaction: PMID 17529984]
Other statements:
- Grin2b (located in cell surface (part of pyramidal neuron; part of brain)) [direct assay: PMID 21880917]
- Grin2b (located in membrane (part of hippocampus)) [direct assay: PMID 33158444]
- Grin2b (located in membrane) [direct assay: PMID 10846156]
- Grin2b (located in postsynapse (part of hippocampus)) [direct assay: PMID 33158444]
- Grin2b (located in postsynaptic density (part of brain)) [direct assay: PMID 21880917]
- Grin2b (located in postsynaptic density) [direct assay: PMID 16190898]
- Grin2b (located in postsynaptic membrane) [direct assay: PMID 12890763]
- Grin2b (located in synapse (part of hippocampus)) [direct assay: PMID 33158444]
- Grin2b (located in synapse) [direct assay: PMID 16710293]
- Grin2b (located in synaptic vesicle (part of corpus striatum)) [direct assay: PMID 20418887]
- Grin2b (located in synaptic vesicle) [direct assay: PMID 10846156]
- Grin2b (part of NMDA selective glutamate receptor complex) [physical interaction: PMID 9003035]